Kinetic measurements of one enzymatic reaction
Homo sapiens: enzyme, SLC7A5 (Q01650), SLC3A2 (P08195). Source: Human L-type amino acid transporter 1 (LAT1): characterization of function and expression in tumor cell lines (PMID 11557028).
  forward direction; tissue teratocarcinoma cell; rate law Michaelis-Menten; recombinant; pH 7.4; concentration(L-Tryptophan) 1e-06 to 0.0003 M, Km(L-Tryptophan) 2.14e-05 M
Homo sapiens: enzyme, SLC7A5 (Q01650), SLC3A2 (P08195). Source: Thyroid hormone transport by the heterodimeric human system L amino acid transporter (PMID 11564694).
  forward direction; rate law Michaelis-Menten; recombinant; pH 7.5, 25 °C; Km(L-Tryptophan) 1.9e-05 M, concentration(L-Tryptophan) 1e-05 to 0.0001 M
Homo sapiens: enzyme, SLC7A5 (Q01650), SLC3A2 (P08195), SLC7A5 (Q01650). Source: Role of the System L permease LAT1 in amino acid and iodothyronine transport in placenta (PMID 11389679).
  forward direction; tissue BeWo cell; inhibited by 2-Endoamino-bicycloheptane-2-carboxylic acid; rate law Inhibition; pH 7.4, 37 °C; concentration(L-Tryptophan) 5e-05 M, concentration(2-Endoamino-bicycloheptane-2-carboxylic acid) 0 to 0.01 M, Ki(2-Endoamino-bicycloheptane-2-carboxylic acid) 0.00038 M
  forward direction; tissue BeWo cell; pH 7.4, 37 °C; concentration(L-Tryptophan) 1e-05 to 0.005 M, Vmax 1.4e-07 mol s^-1 g^-1, Km(L-Tryptophan) 9e-05 M
  forward direction; tissue BeWo cell; inhibited by Triiodothyronine; rate law Competitive inhibition; pH 7.4, 37 °C; Ki(Triiodothyronine) 1.2e-06 M, concentration(L-Tryptophan) 1e-06 to 0.0001 M, concentration(Triiodothyronine) 0 to 1e-05 M
Rattus norvegicus:
  forward direction; rate law Michaelis-Menten; recombinant; pH 7.4; concentration(L-Tryptophan) 3e-06 to 0.003 M, Km(L-Tryptophan) 5.76e-05 M

Reaction: L-Tryptophan <-> L-Tryptophan (SABIO-RK)